Ring finger protein 125, as a potential highly aggressive and unfavorable prognostic biomarker, promotes the invasion and metastasis of human gallbladder cancers via activating the TGFB1-SMAD3-ID1 signaling pathway
Ring finger protein 125, as a potential highly aggressive and unfavorable prognostic biomarker, promotes the invasion and metastasis of human gallbladder cancers via activating the TGF-β1-SMAD3-ID1 signaling pathway. Zhong-Yan Liu, et al. Oncotarget. 2017 Jul 25;8(30):49897-49914. PMC5564816, F6

It appears that high RNF125 expression upregulates TGF-β1, SMAD3 and ID1 expression in RNF125 downstream; on the one hand, upregulated TGF-β1, SMAD3 and ID1 strengthens EMT process by activating TGF-β1-SMAD3-ID1 signaling pathway, accelerating the invasion, migration and adhesion of GBC cells; on the other hand, highly expressed TGF-β1 and ID1 enhances MET process by activating TGF-β1-ID1 signaling pathway, stimulating the colonization of GBC cells; lastly promoting the metastasis and progression of GBC cells. Thus, RNF125 promotes the invasion and metastasis of human GBCs via activating the TGF-β1-SMAD3-ID1 signaling pathway.

Possible Homo sapiens genes, matched automatically to the figure's text: RNF125, SMAD3, ID1, CDH2, CDH1, CTNNB1
Possible Mus musculus genes, matched automatically to the figure's text: Rnf125, Smad3, Id1, Cdh2, Cdh1, Ctnnb1
